# PH domain leucine-rich repeat-containing protein phosphatase 1 (gene PHLPP1, UniProt O60346, HMDBP08850, locus 18q21.33); also called PH domain-containing family E member 1, Pleckstrin homology domain-containing family E member 1, Suprachiasmatic nucleus circadian oscillatory protein, hSCOP

Organism: Homo sapiens
EC: 3.1.3.16
Location: Nucleus; Cytoplasm; Peripheral membrane protein; Membrane
General function: Involved in protein binding
Specific function: Protein phosphatase that mediates dephosphorylation of 'Ser-473' of AKT1, 'Ser-660' of PRKCB isoform beta-II and 'Ser-657' of PRKCA. AKT1 regulates the balance between cell survival and apoptosis through a cascade that primarily alters the function of transcription factors that regulate pro- and antiapoptotic genes. Dephosphorylation of 'Ser-473' of AKT1 triggers apoptosis and suppression of tumor growth. Controls the phosphorylation of AKT2 and AKT3 more efficiently than that of AKT1. Dephosphorylation of PRKCA and PRKCB leads to their destabilization and degradation. Inhibits cancer cell proliferation and may act as a tumor suppressor. May act as a negative regulator of K-Ras signaling in membrane rafts.
Domains: LRR_1 (PF00560), PP2C (PF00481)

## Reactions
A phosphoprotein + Water = a protein + Phosphate (experimental data)

## Associated metabolites
Manganese; Phosphate; Calcium; Water

## Pathways
PI3K-Akt signaling pathway (map04151)

## Gene Ontology
Biological process: entrainment of circadian clock; phosphatidylinositol-mediated signaling; apoptotic process; nerve growth factor receptor signaling pathway; fibroblast growth factor receptor signaling pathway; epidermal growth factor receptor signaling pathway; circadian rhythm
Cellular component: membrane; nucleus; cytosol
Function: binding; catalytic activity; protein binding
Molecular function: metal ion binding; phospholipid binding; protein serine/threonine phosphatase activity

## References
PMID 14702039, PMID 15489334, PMID 12168954, PMID 15951569, PMID 9628581, PMID 16177791, PMID 18162466, PMID 17386267, PMID 19079341, PMID 15808505